Regulon: HrcA regulon
Species: Dorea formicigenerans ATCC 27755
Database: RegPrecise 3
Biological process: Heat shock response
Effector: Heat shock
Regulator family: HrcA
Regulator locus tag: DORFOR_00808
Regulog: HrcA - Clostridia-3
Regulator type: Transcription factor
Regulation mode: repressor
Size: 10 genes in 5 operons
Method: comparative genomics reconstruction; positions are relative to the first gene's start codon

Regulated operons:
Operon clpB
  Site: TTAGCACTCACCTCTTGACTGTGCTAA at -84 (score 6.8)
  clpB (DORFOR_02181): ATP-dependent Clp protease ATP-binding subunit ClpB
Operon htpG
  Site: TTAGCACTCGATGAAAAAGAGTGCTAA at -156 (score 7.2)
  htpG (DORFOR_02548): Heat shock chaperone protein 90
Operon groES-groEL
  Site: ATAGCACTCTCTTTTTATGAGTGCTAA at -16 (score 7)
  groES (DORFOR_00902): Heat shock protein 60 family co-chaperone GroES
  groEL (DORFOR_00901): Heat shock protein 60 family chaperone GroEL
Operon hsp20-hsp20
  Site: TTAGCACTCACCTCTTGACAGTGCTAA at -180 (score 7.2)
  hsp20 (DORFOR_00449): Heat shock protein Hsp20
  hsp20 (DORFOR_00448): Heat shock protein Hsp20
Operon hrcA-grpE-dnaK-dnaJ
  Site: TTAGCACTCCAATATAATGAGTGCTAA at -16 (score 7.3)
  hrcA (DORFOR_00808): heat-inducible transcription repressor HrcA
  grpE (DORFOR_00807): Heat shock protein GrpE
  dnaK (DORFOR_00806): Chaperone protein DnaK
  dnaJ (DORFOR_00805): Chaperone protein DnaJ
